Galactoside 3(4)-L-fucosyltransferase (gene FUT3, UniProt Q11126, BMDBP01325, locus 7q15)

Organism: Bos taurus
Type: enzyme
EC: 2.4.1.65, 2.4.1.152, 2.4.1.-
General function: Involved in 3-galactosyl-N-acetylglucosaminide 4-alpha-
Specific function: May catalyze alpha-1,3 and alpha-1,4 glycosidic linkages involved in the expression of sialyl Lewis X and Lewis X/SSEA-1 antigens. It may be involved in blood group Lewis determination. Also acts on the corresponding 1,4-galactosyl derivative, forming 1,3-L-fucosyl links.

Pathways:
Protein glycosylation; Protein modification

Associated metabolites:
GDP-L-fucose